Mechanism diagram of ZJC’s anti-tumor effect
Zuojin capsule improves T cell exhaustion and tumor immune microenvironment of hepatocellular carcinoma through the mTOR-eIF4E/p70S6K-CDK1 pathway. Liyuan Hao, et al. Front Immunol. 2025;16(NA). PMC12497796, F10

Mechanism diagram of ZJC’s anti-tumor effect. This schematic diagram illustrates the mechanism of the anti-tumor effect of ZJC. It demonstrates the interactions among T cells, tumor cells and M2-type macrophages through the PD-1/PD-L1 pathway. ZJC inhibits the mTOR pathway, including suppressing the expression of p-mTOR, thereby down-regulating the expressions of p-p70S6K and p-eIF4E

Automatic matches of the figure's words to Homo sapiens gene names (unchecked): MTOR, EIF4E, CDK1
